Pathway figure: Pediatric Fracture Management Pathway
Paper: A Review of Pediatric Orthopedic Disorders: Diagnosis and Treatment Updates. Alexander Muacevic, et al. Cureus. 2026 Jan 13;18(1). PMC12901683, F2

Caption: Image Credit: Sanjay P
